Reaction: O2 + D-Gentiobiose <-> H2O2 + 2-Keto-D-gentiobiose (SABIO-RK)

Trametes ochracea: pyranose oxidase (EC 1.1.3.10), p2o (Q7ZA32). Source: Purification and characterization of pyranose oxidase from the white rot fungus Trametes multicolor (PMID 11472941).
  - D-Gentiobiose + O2 => 2-Keto-D-gentiobiose + H2O2; tissue mycelium; rate law Michaelis-Menten; recombinant; pH 6.5, 30 °C; kcat/Km(D-Gentiobiose) 190 M^-1 s^-1, kcat 12 s^-1, Vmax 4.5e-05 mol s^-1 g^-1, Km(D-Gentiobiose) 0.062 M